dTDP-4-oxo-2,6-dideoxy-D-glucose
KEGG compound C11922
Also called: dTDP-4-oxo-2,6-dideoxy-alpha-D-glucose; dTDP-4-dehydro-2,6-dideoxy-alpha-D-glucose; dTDP-4-keto-2,6-dideoxy-D-glucose; dTDP-4-keto-2,6-dideoxyglucose

Properties:
  Formula: C16H24N2O14P2
  Exact mass: 530.0703
  Mol weight: 530.31

Reactions:
  dTDP-3,4-dioxo-2,6-dideoxy-D-glucose + NADPH + H+ <=> dTDP-4-oxo-2,6-dideoxy-D-glucose + NADP+ (R05526, EC 1.1.1.384)
  dTDP-4-oxo-2,6-dideoxy-D-glucose <=> dTDP-D-olivose (R06446)
  dTDP-4-oxo-2,6-dideoxy-D-glucose <=> dTDP-4-oxo-2,6-dideoxy-L-mannose (R08597, EC 5.1.3.-)
  dTDP-4-oxo-2,6-dideoxy-D-glucose + Reduced ferredoxin + H+ <=> dTDP-4-oxo-2,3,6-trideoxy-D-glucose + H2O + Oxidized ferredoxin (R08930, EC 4.2.1.164)

Pathways:
  Polyketide sugar unit biosynthesis (map00523)
  Metabolic pathways (map01100)
  Biosynthesis of secondary metabolites (map01110)
  Biosynthesis of nucleotide sugars (map01250)

Modules:
  dTDP-L-olivose biosynthesis (M00801)
  dTDP-D-forosamine biosynthesis (M00802)

Cross-references:
  PubChem: 14083
  ChEBI: 30940 85368
  PDB-CCD: 3YN[PDBj]
  J-GLOBAL: J1.084.637D
